Possible Homo sapiens genes, matched automatically to the figure's text: PBLD, TRIM21, IRF9

Caption: Upon viral infection, PBLD interacts with TRIM21, thereby blocking the degradation effect of TRIM21 on phosphorylated IKKβ, promoting IKKs complex activation, and ultimately activating the NF-κB signaling pathway and enhancing the IFN-I-mediated antiviral defense. Furthermore, Cedrelone effectively promotes antiviral IFN-I immune response by increasing the PBLD protein expression and activating the NF-κB pathway
Paper: Phenazine biosynthesis-like domain-containing protein (PBLD) and Cedrelone promote antiviral immune response by activating NF-ĸB. Peili Hou, et al. Nat Commun. 2025;16(NA). PMC11711403, F9
Pathway figure: Model depicting PBLD and Cedrelone inhibit viral replication via activating the NFKB-mediated IFN-I signaling response
